p53-Dependent G1/S DNA damage checkpoint

Organism: Homo sapiens
Source: Reactome R-HSA-69580

The arrest at G1/S checkpoint is mediated by the action of a widely known tumor suppressor protein, p53. Loss of p53 functions, as a result of mutations in cancer prevent the G1/S checkpoint (Kuerbitz et al, 1992). P53 is rapidly induced in response to damaged DNA. A number of kinases, phosphatases, histone acetylases and ubiquitin-conjugating enzymes regulate the stability as well as transcriptional activity of p53 after DNA damage.
PMID: 1323840

Part of: G1/S DNA Damage Checkpoints
Child pathways:
- p53-Dependent G1 DNA Damage Response

Members (sub-pathways included) (53): ADRM1, ATM, CCNA1, CCNA2, CCNE1, CCNE2, CDK2, CDKN1A, CDKN1B, CDKN2A, CHEK2, COP1, MDM2, MDM4, PCBP4, PHF20, PSMA1, PSMA2, PSMA3, PSMA4, PSMA5, PSMA6, PSMA7, PSMB1, PSMB2, PSMB3, PSMB4, PSMB5, PSMB6, PSMB7, PSMC1, PSMC2, PSMC3, PSMC4, PSMC5, PSMC6, PSMD1, PSMD11, PSMD12, PSMD13, PSMD14, PSMD2, PSMD3, PSMD6, PSMD7, PSMD8, RPS27A, SEM1, TP53, UBA52, UBB, UBC, ZNF385A